Cyanidin 3-O-rutinoside (cpd05527) in ModelSEED biochemistry

formula C27H30O15, charge 0, mass 593.0; SMILES C[C@@H]1O[C@@H](OC[C@H]2O[C@@H](Oc3cc4c([O-])cc(O)cc4[o+]c3-c3ccc(O)c(O)c3)[C@H](O)[C@@H](O)[C@@H]2O)[C@H](O)[C@H](O)[C@H]1O; InChIKey USNPULRDBDVJAO-FXCAAIILSA-N

Synonyms: 3-{[6-O-(alpha-L-rhamnopyranosyl)-beta-D-glucopyranosyl]oxy}-2-(3,4-dihydroxyphenyl)-7-hydroxychromenium-5-olate; CYANIDIN-3-O-D-RHAMNOSYL-(1,6)-D-GLUCOSIDE; Cyanidin 3-O-rhamnosylglucoside; cyanidin 3-O-rhamnosylglucoside; cyanidin-3-O-rutinoside; cyanidin-3-O-alpha-L-rhamnosyl-(1->6)-beta-D-glucoside

KEGG C08620; MetaCyc CPD-15001, CYANIDIN-3-O-RHAMNOSYLGLUCOSIDE; ChEBI 58546

Formed in:
- UDP-L-rhamnose + Cyanidin 3-O-glucoside <=> UDP + H+ + Cyanidin 3-O-rutinoside (rxn04633, EC 2.4.1.-)
Consumed in:
- UDP-glucose + Cyanidin 3-O-rutinoside => UDP + H+ + Cyanidin 3-O-rutinoside 5-O-beta-D-glucoside (rxn04634, EC 2.4.1.116)
- Cyanidin 3-O-rutinoside => Cyanidin-3-(p-coumaroyl)-rutinoside-5-glucoside (rxn07690)